A compound

[Properties]
- Formula: C20H34NO16R

[Reactions]
- UDP-alpha-D-galactose + beta-D-Galactosyl-(1->4)-N-acetyl-beta-D-glucosaminyl-R <=> UDP + this compound (R02791, EC 2.4.1.87)

This compound is alpha-D-Galactosyl-1,3-beta-D-galactosyl-1,4-N-acetyl-D-glucosaminyl-R.
KEGG compound C04855
Also called: alpha-D-Galactosyl-(1->3)-beta-D-galactosyl-(1->4)-beta-N-acetylglucosaminyl-R

[Comment]
- Generic compound in reaction hierarchy

[Cross-references]
- PubChem: 7410
- ChEBI: 17785
